Reaction: an aldehyde (MNXM277) + H2O2 (MNXM732620) = a primary alcohol (MNXM730353) + O2 (MNXM735438)
Not balanced or not checked.
Compounds:
- an aldehyde (MNXM277; chebi:17478), CHO*, charge 0, SMILES [*]C=O
- H2O2 (MNXM732620; chebi:16240), H2O2, charge 0, SMILES [H]OO[H]
- a primary alcohol (MNXM730353; chebi:15734), CH3O*, charge 0, SMILES [*]CO
- O2 (MNXM735438; chebi:15379), O2, charge 0, SMILES O=O

The same reaction in each source database:
- Rhea: a primary alcohol + O2 = an aldehyde + H2O2

Names: alcohol oxidase
EC numbers: 1.1.3.13 (alcohol oxidase)
Source identifiers: Rhea 19829
MetaNetX MNXR166049
